Possible Mus musculus genes, matched automatically to the figure's text: Pten, Irs1, Irs2, Pdk1

Caption: Activation of the AKT signalling pathway and biological effects [adapted from Araki et al (2003) and Meric-Bernstam and Gonzalez-Angulo (2009) (,)]. RTK, receptor tyrosine kinase; IRS, insulin receptor substrate; PIP2, phosphatidylinositol 4,5-bisphosphate; PIP3, phosphatidylinositol 3,4,5-triphosphate; PTEN, phosphatase and tensin homologue; PI3K, phosphoinositide 3-kinase; AKT, protein kinase B; PDK1, phosphoinositide-dependent-protein kinase 1; mTORC2. mammalian target of rapamycin complex 2.
Paper: PI3K/AKT/mTOR signalling pathway involvement in renal cell carcinoma pathogenesis (Review). Daniela Miricescu, et al. Exp Ther Med. 2021 May;21(5):540. PMC8014975, F1
Pathway figure: Activation of the AKT signalling pathway and biological effects [adapted from Araki et al (2003) and Meric-Bernstam and Gonzalez-Angulo (2009) (,)]
